Synthetic pathways of flavonoids and alkaloids
Multidimensional regulation of transcription factors: decoding the comprehensive signals of plant secondary metabolism. Hongwei Li, et al. Front Plant Sci. 2025;16(NA). PMC11979206, F3

Synthetic pathways of flavonoids and alkaloids. R1, R2, R3 and R4 are substituted by different groups to form different compounds. ANS, anthocyanidin synthase; CHS, chalcone synthase; PAL, phenylalanine ammonia-lyase

Possible Homo sapiens genes, matched automatically to the figure's text: PAM, LRIT1, SHCBP1, LITAF, LYST
